# L-tryptophan 5-peroxygenase
EC 1.11.2.8
Also called: luz15 (gene name); bacterial tryptophan 5-hydroxylase

[Reactions in KEGG]
L-Tryptophan + Hydrogen peroxide <=> 5-Hydroxy-L-tryptophan + H2O (R13492)

[Orthologs]
L-tryptophan 5-peroxygenase (luz15, K28377)
